Curated chemical-gene interactions, Comparative Toxicogenomics Database
Organism: Rattus norvegicus

Interactions in context:
- the compound binds to and results in increased activity of OPRM1 protein (PMID 19800397)
- the compound inhibits the reaction [Enkephalin, Ala(2)-MePhe(4)-Gly(5)- binds to OPRM1 protein] (PMID 15857143, 19800397)

Compound: 14-O-methyloxymorphone (MeSH C547349)
